pathway: Glycerophospholipid metabolism

ModelSEED model template for microbial. Each reaction is followed by the functional roles that bring it into a model.

H2O + L-1-Lysophosphatidylethanolamine <=> Carboxylic acid + Glycerophosphoethanolamine (rxn02450; conditional)
H2O + Glycerophosphoethanolamine => H+ + Glycerol-3-phosphate + Aminoethanol (rxn01073; conditional)
  requires: Glycerophosphoryl diester phosphodiesterase (EC 3.1.4.46) OR Glycerophosphoryl diester phosphodiesterase, periplasmic (EC 3.1.4.46) OR glycerophosphocholine phosphodiesterase (EC 3.1.4.2) OR glycerophosphodiester phosphodiesterase (EC 3.1.4.46)
Aminoethanol => NH3 + Acetaldehyde (rxn00539; conditional)
  requires: Ethanolamine ammonia-lyase heavy chain (EC 4.3.1.7) OR Ethanolamine ammonia-lyase light chain (EC 4.3.1.7)
Acetaldehyde + Aminoethanol <=> Diethanolamine (rxn03682; conditional)
Trolamine <=> Acetaldehyde + Diethanolamine (rxn03683; conditional)
H2O + 1-Phosphatidyl-myo-inositol <=> Carboxylic acid + 1-Acylglycerophosphoinositol (rxn06364; conditional)
Acyl-CoA + 1-Acylglycerophosphoinositol => CoA + Phosphatidylinositol (rxn15902; conditional)
S-Adenosyl-L-methionine + Phosphatidyl-N-methylethanolamine <=> S-Adenosyl-homocysteine + H+ + Phosphatidyl-N-dimethylethanolamine (rxn06376; conditional)
S-Adenosyl-L-methionine + Phosphatidyl-N-dimethylethanolamine <=> S-Adenosyl-homocysteine + H+ + Lecithin (rxn05970; conditional)
Sterol + Lecithin <=> 2-Lysolecithin + Steryl ester (rxn06098; conditional)
H2O + 2-Lysolecithin <=> Carboxylic acid + Glycerophosphocholine (rxn01983; conditional)
H2O + Glycerophosphocholine => H+ + Glycerol-3-phosphate + Choline (rxn00758; conditional)
  requires: Glycerophosphoryl diester phosphodiesterase (EC 3.1.4.46) OR Glycerophosphoryl diester phosphodiesterase, periplasmic (EC 3.1.4.46) OR glycerophosphocholine phosphodiesterase (EC 3.1.4.2) OR glycerophosphodiester phosphodiesterase (EC 3.1.4.46)
NAD + Glycerol-3-phosphate <=> NADH + H+ + Glycerone-phosphate (rxn00611; conditional)
  requires: Glycerol-3-phosphate dehydrogenase [NAD(P)+] (EC 1.1.1.94) OR glycerol-3-phosphate dehydrogenase (NAD+) (EC 1.1.1.8) OR glycerol-3-phosphate dehydrogenase [NAD(P)+] (EC 1.1.1.94)
FAD + Glycerol-3-phosphate <=> Glycerone-phosphate + FADH2 (rxn00616; conditional)
  requires: Anaerobic glycerol-3-phosphate dehydrogenase subunit B (EC 1.1.5.3) OR Aerobic glycerol-3-phosphate dehydrogenase (EC 1.1.5.3) OR Anaerobic glycerol-3-phosphate dehydrogenase subunit A (EC 1.1.5.3) OR glycerol-3-phosphate dehydrogenase (EC 1.1.5.3)
NADP + Glycerol-3-phosphate <=> NADPH + H+ + Glycerone-phosphate (rxn00612; conditional)
  requires: Glycerol-3-phosphate dehydrogenase [NAD(P)+] (EC 1.1.1.94) OR glycerol-3-phosphate dehydrogenase [NAD(P)+] (EC 1.1.1.94)
Glycerone-phosphate + Acyl-CoA <=> CoA + Acylglycerone phosphate (rxn05919; conditional)
NAD + DL-Glyceryl 1-phosphate <=> NADH + H+ + Glycerone-phosphate (rxn15545; conditional)
  requires: sn-glycerol-1-phosphate dehydrogenase (EC 1.1.1.261)
NADP + DL-Glyceryl 1-phosphate <=> NADPH + H+ + Glycerone-phosphate (rxn15546; conditional)
  requires: sn-glycerol-1-phosphate dehydrogenase (EC 1.1.1.261)
Acyl-CoA + 1-Acyl-sn-glycero-3-phosphoserine => CoA + ps_BS (rxn15903; conditional)
Acyl-CoA + 1-Acyl-sn-glycero-3-phosphoglycerol => CoA + Phosphatidylglycerol (rxn15904; conditional)
2 Phosphatidylglycerol <=> Glycerol + Cardiolipin (rxn07267; conditional)
H2O + Cardiolipin <=> Fatty acid + Monolysocardiolipin (rxn15906; gapfilling)
Acyl-CoA + Monolysocardiolipin => CoA + Cardiolipin (rxn15905; conditional)
H2O + Phosphoethanolamine <=> Phosphate + NH3 + Acetaldehyde (rxn00538; conditional)
O2 + Glycerol-3-phosphate => H2O2 + Glycerone-phosphate (rxn00614; conditional)
  requires: Alpha-glycerophosphate oxidase (EC 1.1.3.21) OR glycerol-3-phosphate oxidase (EC 1.1.3.21)
H2O + CDPglycerol <=> CMP + 2 H+ + Glycerol-3-phosphate (rxn00620; conditional)
CTP + H+ + Glycerol-3-phosphate <=> PPi + CDPglycerol (rxn00621; conditional)
  requires: Glycerol-3-phosphate cytidylyltransferase (EC 2.7.7.39)
ATP + Choline <=> ADP + H+ + Phosphocholine (rxn00751; conditional)
CTP + H+ + Phosphocholine <=> PPi + CDPcholine (rxn01380; conditional)
CDPcholine + 1,2-Diacyl-sn-glycerol => CMP + H+ + Lecithin (rxn33407; gapfilling)
2-Lysolecithin + Fatty acid => H2O + Lecithin (rxn15169; conditional)
2-Lysolecithin + Acyl-CoA <=> CoA + Lecithin (rxn05968; conditional)
3-Lysolecithin + Fatty acid => H2O + Lecithin (rxn15170; conditional)
3-Lysolecithin + Acyl-CoA <=> CoA + Lecithin (rxn05969; conditional)
3beta-Hydroxysterol + Lecithin <=> 2-Lysolecithin + Steryl ester (rxn15302; gapfilling)
Acetyl-CoA + Choline <=> CoA + Acetylcholine (rxn00753; conditional)
H2O + Acetylcholine <=> Acetate + H+ + Choline (rxn00754; conditional)
H2O + Phosphocholine <=> Phosphate + Choline (rxn04684; conditional)
ATP + Aminoethanol <=> ADP + H+ + Phosphoethanolamine (rxn01071; conditional)
S-Adenosyl-L-methionine + Phosphoethanolamine <=> S-Adenosyl-homocysteine + H+ + N-Methylethanolamine phosphate (rxn01478; conditional)
S-Adenosyl-L-methionine + N-Methylethanolamine phosphate <=> S-Adenosyl-homocysteine + H+ + Phosphodimethylethanolamine (rxn04681; conditional)
CTP + H+ + Phosphoethanolamine <=> PPi + CDPethanolamine (rxn01479; conditional)
L-Serine + CDPethanolamine <=> CMP + H+ + Serine phosphoethanolamine (rxn01865; conditional)
H2O + Serine phosphoethanolamine <=> L-Serine + H+ + Phosphoethanolamine (rxn02026; conditional)
H2O + Phosphoethanolamine <=> Phosphate + Aminoethanol (rxn04683; conditional)
Geranylgeranyl diphosphate + sn-3-O-(Geranylgeranyl)glycerol 1-phosphate <=> PPi + 2,3-Bis-O-(geranylgeranyl)glycerol 1-phosphate (rxn03114; conditional)
S-Adenosyl-L-methionine + Phosphodimethylethanolamine <=> S-Adenosyl-homocysteine + H+ + Phosphocholine (rxn04682; conditional)
H+ + Glycerol-3-phosphate + Acyl-CoA <=> CoA + 1-Acyl-sn-glycerol 3-phosphate (rxn05901; conditional)
NADP + 1-Acyl-sn-glycerol 3-phosphate <=> NADPH + 2 H+ + Acylglycerone phosphate (rxn06233; conditional)
  requires: acylglycerone-phosphate reductase (EC 1.1.1.101)
Glycerol-3-phosphate + Acyl-CoA <=> CoA + 2-Acyl-sn-glycerol 3-phosphate (rxn07173; conditional)
Glycerol-3-phosphate + Geranylgeranyl diphosphate <=> PPi + sn-3-O-(Geranylgeranyl)glycerol 1-phosphate (rxn11998; conditional)
H2O + 3-Lysolecithin <=> Glycerophosphocholine + Fatty acid (rxn15365; conditional)
H+ + 5-Methylthioadenosine + Diacylglycerylhomoserine => S-Adenosyl-L-methionine + 1,2-Diacyl-sn-glycerol (rxn15942; gapfilling)
3 S-Adenosyl-L-methionine + Diacylglycerylhomoserine <=> 3 S-Adenosyl-homocysteine + 3 H+ + Diacylglyceryl-N,N,N-trimethylhomoserine (rxn15943; gapfilling)
CTP + 1,2-Diacyl-sn-glycerol <=> H+ + CDP + 1,2-diacyl-sn-glycerol 3-phosphate (rxn16789; conditional)
L-Serine + CDP-2,3-bis-O-(geranylgeranyl)-sn-glycerol => CMP + H+ + archaetidylserine (rxn25971; gapfilling)
H2O + Lecithin => H+ + Phosphocholine + 1,2-Diacyl-sn-glycerol (rxn33778; gapfilling)